Reactions and enzymes of one metabolic pathway
1. oxaloacetate + H2O = oxalate + acetate
   enzyme: oxaloacetase (EC 3.7.1.1); isocitrate lyase (EC 4.1.3.1) [Saccharomyces cerevisiae S288C ICL1; Escherichia coli K-12 aceA; Arabidopsis thaliana ICL]; 2,3-Dimethylmalate lyase (EC 4.1.3.32)
   note: natural substrates
   ids: KEGG R00338; MetaCyc OXALOACETASE-RXN; BRENDA BR22818
Gene names in square brackets are Swiss-Prot proteins with that EC number.

Pathway: oxalate biosynthesis (MetaCyc pathway; reactions matched in BKMS-react)